slc14
Organism: Homo sapiens
Source: Surfaceome, functional category of intercellular communication
Parent category: transporter

Members (2):
1. SLC14A1, SLC14A2